MNXR194045: serine-type anaerobic sulfatase-maturating enzyme

Reaction: 3-oxo-L-alanyl-[sulfatase] + 5'-deoxyadenosine + L-methionine = L-seryl-[sulfatase] + S-adenosyl-L-methionine
Not balanced or not checked.
Compounds:
- 3-oxo-L-alanyl-[sulfatase] (MNXM1090591; rheaG:12901)
- 5'-deoxyadenosine (MNXM1103313; chebi:17319), C10H13N5O3, charge 0, SMILES C[C@H]1O[C@@H](N2C=NC3=C2N=CN=C3N)[C@H](O)[C@@H]1O
- L-methionine (MNXM738804; chebi:57844), C5H11NO2S, charge 0, SMILES CSCC[C@H]([NH3+])C(=O)[O-]
- L-seryl-[sulfatase] (MNXM1134977; rheaG:15882)
- S-adenosyl-L-methionine (MNXM1363767; chebi:59789), C15H23N6O5S, charge 1, SMILES C[S+](CC[C@H]([NH3+])C(=O)[O-])C[C@H]1O[C@@H](N2C=NC3=C2N=CN=C3N)[C@H](O)[C@@H]1O
EC numbers: 1.1.98.7 (serine-type anaerobic sulfatase-maturating enzyme)

The same reaction in each source database:
- Rhea 17609: L-seryl-[sulfatase] + S-adenosyl-L-methionine = 3-oxo-L-alanyl-[sulfatase] + 5'-deoxyadenosine + L-methionine + H(+)
